Pathway figure: MiR-21 modulates the MAPK/MEK/ERK signaling pathway directly by downregulating the SPRY and DUSPs that normally suppress ERK activation
Paper: Emerging Tumor Biomarkers in Pancreatic Cancer and Their Clinical Implications. Dimitrios Stefanoudakis, et al. Curr Issues Mol Biol. 2025 May;47(5). PMC12109847, F3
Possible Homo sapiens genes, matched automatically to the figure's text: GRB2, RAF1, ELK1, ATF2, STAT1

Caption: MiR-21 modulates the MAPK/MEK/ERK signaling pathway directly by downregulating the SPRY and DUSPs that normally suppress ERK activation. MiR-21 facilitates sustained MEK ERK phosphorylation by suppressing certain inhibitors, thereby enhancing cell proliferation and survival. Dysregulation fuels unchecked growth in tumor cells, fostering resistance in apoptosis that occurs sporadically amidst rapid proliferation. The figure illustrates the role of miR-21 in modulating the MAPK/MEK/ERK pathway, emphasizing its deep oncogenic influence in cancer development processes [73,74,75,76]. Created with BioRender.com; https://BioRender.com/e16k991 (accessed on 8 February 2025)
